# Lisinopril Action Pathway (SMP0000150, PW000228)

Organism: Homo sapiens
Category: Metabolite Pathway / Drug Action

## Summary
Benazepril, brand name Lotensin, belongs to the class of drugs known as angiotensin-converting enzyme (ACE) inhibitors and is used primarily to lower high blood pressure (hypertension). This drug can also be used in the treatment of congestive heart failure and type II diabetes. Benazepril is a prodrug which, following oral administration, undergoes biotransformation in vivo into its active form benazeprilat via cleavage of its ester group by the liver. Angiotensin-converting enzyme (ACE) is a component of the body's renin–angiotensin–aldosterone system (RAAS) and cleaves inactive angiotensin I into the active vasoconstrictor angiotensin II. ACE (or kininase II) also degrades the potent vasodilator bradykinin. Consequently, ACE inhibitors decrease angiotensin II concentrations and increase bradykinin concentrations resulting in blood vessel dilation and thereby lowering blood pressure.

## Proteins
Angiotensinogen (AGT, P01019); Angiotensin-converting enzyme (ACE, P12821); Renin (REN, P00797)

## Metabolites
Angiotensin I; Angiotensin II; Lisinopril

## Reactions and transport
1. Transport: Angiotensin-converting enzyme (ACE) => Angiotensin-converting enzyme (ACE)
2. Transport: Angiotensinogen (AGT) => Angiotensinogen (AGT)
3. Angiotensinogen (AGT) => Unknown + Angiotensin I; enzyme: Renin (REN); EC 3.4.23.15
4. Angiotensin I => Angiotensin II; enzyme: Angiotensin-converting enzyme (ACE)
5. Transport: Renin (REN) => Renin (REN)

## Regulation
Inhibition (-): Lisinopril inhibition of ACE; Angiotensin-converting enzyme (ACE) [Extracellular Space]; Lisinopril [Extracellular Space]

## Linked pathways
Lisinopril inhibition of ACE

## References
PMID 2550640, PMID 1649623, PMID 10769174, PMID 10969042, PMID 6324167, PMID 3530608, PMID 6391881, PMID 6089875, PMID 2924688, PMID 1692023, PMID 29190205, PMID 23886814, PMID 24459521, PMID 19427492